# UGT84A2, sinapic acid:UDP-glucose glucosyltransferase (Arabidopsis thaliana)

Lipid-related gene in the LIPID MAPS Proteome Database (LMP011426). Gene ID 821710. UniProt Q9LVF0.

Synonyms: MIL23.13; UGT84A2
EC Number: 2.4.1.-
Summary: Encodes a protein with sinapic acid:UDP-glucose glucosyltransferase activity. Mutants defective in this gene are hyper-fluorescent (which accumulate in their trichomes a compound that is likely to be 3',5'-dimethoxynaringenin chalcone or sinapoyltriacetic acid lactone, potential products of the concerted action of 4-coumarate CoA ligase and chalcone synthase on sinapic acid).
KEGG pathways: Phenylpropanoid biosynthesis
BioCyc pathways: sinapate ester biosynthesis
GO function: sinapate 1-glucosyltransferase activity (IDA)
GO process: anthocyanin-containing compound biosynthetic process (IMP); cinnamic acid ester metabolic process (IMP); response to karrikin (IEP); response to toxic substance (IEA)
GO component: cytoplasm (IDA)
Domains: UDP-glucuronosyl/UDP-glucosyltransferase